MNXR174116: GDP-fucose:polypeptide fucosyltransferase

Reaction: GDP (MNXM1103285) + a [protein]-3-O-alpha-L-fucosyl-L-serine (MNXM18899) + H(+) (MNXM1) = GDP-beta-L-fucose (MNXM1364176) + serine residue (MNXM81899)
Mass and charge balanced.
EC numbers: 2.4.1.221 (peptide-O-fucosyltransferase)

The same reaction in each source database:
- ModelSEED rxn17570 (GDP-fucose:polypeptide fucosyltransferase; 2.4.1.221-RXN.c; GDP-L-fucose:polypeptide fucosyltransferase; GDP-beta-L-fucose:polypeptide O-alpha-L-fucosyltransferase; GDP-fucose protein O-fucosyltransferase; peptide-O-fucosyltransferase): GDP-beta-L-fucose + Protein-Serines = GDP + L-fucose-protein-serine
